Automatic matches of the figure's words to Homo sapiens gene names (unchecked): CYP1A1, CYP3A4, CYP1B1, COMT

Caption: Urinary estrogen metabolite before and after values. Shown are values before and after DIM therapy for some of the estrogen metabolites and ratios in the context of the estrogen metabolic pathway
Paper: Exploring the impact of 3,3’-diindolylmethane on the urinary estrogen profile of premenopausal women. Mark Newman, et al. BMC Complement Med Ther. 2024;24(NA). PMC11583660, F1
Pathway figure: Urinary estrogen metabolite before and after values
